Organism: Homo sapiens

Complexes listed under this subunit:
1. [this subunit] x4 [PDB; PDB:2ox8]

Subunit: COLEC12